Type: complex
Organism: Homo sapiens

Curated causal relations that act on it:
- CRY1 (Cryptochrome-1) down-regulates the activity of [this complex] by binding.
  Evidence (PMID 20817722; Homo sapiens): The mammalian clock is regulated at the cellular level by a transcriptional/translational feedback loop. BMAL1/clock (or NPAS2) heterodimers activate the expression of the period (PER) and cryptochrome (CRY) genes acting as transcription factors directed to the PER and CRY promoters via E-box elements. PER and CRY proteins form heterodimers and suppress the activity of the BMAL1/clock (or NPAS2) completing the feedback loop.
- CRY2 (Cryptochrome-2) down-regulates the activity of [this complex] by binding.
  Evidence (PMID 20817722; Homo sapiens): The mammalian clock is regulated at the cellular level by a transcriptional/translational feedback loop. BMAL1/clock (or NPAS2) heterodimers activate the expression of the period (PER) and cryptochrome (CRY) genes acting as transcription factors directed to the PER and CRY promoters via E-box elements. PER and CRY proteins form heterodimers and suppress the activity of the BMAL1/clock (or NPAS2) completing the feedback loop.
- PER1 (Period circadian protein homolog 1) down-regulates the activity of [this complex] by binding.
  Evidence (PMID 20817722; Homo sapiens): The mammalian clock is regulated at the cellular level by a transcriptional/translational feedback loop. BMAL1/clock (or NPAS2) heterodimers activate the expression of the period (PER) and cryptochrome (CRY) genes acting as transcription factors directed to the PER and CRY promoters via E-box elements. PER and CRY proteins form heterodimers and suppress the activity of the BMAL1/clock (or NPAS2) completing the feedback loop.
- PER2 (Period circadian protein homolog 2) down-regulates the activity of [this complex] by binding.
  Evidence (PMID 20817722; Homo sapiens): The mammalian clock is regulated at the cellular level by a transcriptional/translational feedback loop. BMAL1/clock (or NPAS2) heterodimers activate the expression of the period (PER) and cryptochrome (CRY) genes acting as transcription factors directed to the PER and CRY promoters via E-box elements. PER and CRY proteins form heterodimers and suppress the activity of the BMAL1/clock (or NPAS2) completing the feedback loop.
- CLOCK (Circadian locomoter output cycles protein kaput) is a component of [this complex].
  Evidence (PMID 20817722; Homo sapiens): The mammalian clock is regulated at the cellular level by a transcriptional/translational feedback loop. BMAL1/clock (or NPAS2) heterodimers activate the expression of the period (PER) and cryptochrome (CRY) genes acting as transcription factors directed to the PER and CRY promoters via E-box elements.
- NPAS2 (Neuronal PAS domain-containing protein 2) is a component of [this complex].
  Evidence (PMID 20817722; Homo sapiens): The mammalian clock is regulated at the cellular level by a transcriptional/translational feedback loop. BMAL1/clock (or NPAS2) heterodimers activate the expression of the period (PER) and cryptochrome (CRY) genes acting as transcription factors directed to the PER and CRY promoters via E-box elements.

Regulated entity: BMAL1/NPAS2
Identifier: SIGNOR-C431
Members: CLOCK, NPAS2